MNXR200594: reaction in the MetaNetX namespace

Reaction: a (2Z)-unsaturated long-chain fatty acyl-[acp] + N(6)-hydroxy-L-lysine = N6-[(2Z)-unsaturated long-chain fatty acyl]-N6-hydroxy-L-lysine + a soluble [acyl-carrier protein]
Not balanced or not checked.
Compounds:
- a (2Z)-unsaturated long-chain fatty acyl-[acp] (MNXM1562612; metacycM:2Z-Unsaturated-Long-Chain-Fatty-Acyl-ACP), C27H46N3O9PS*3, charge -1, SMILES [*]CCCCCCCCCC/C=C\C(=O)SCCNC(=O)CCNC(=O)[C@H](O)C(C)(C)COP(=O)([O-])OC[C@H](N[*])C([*])=O
- N(6)-hydroxy-L-lysine (MNXM2258; chebi:57820), C6H14N2O3, charge 0, SMILES [NH3+][C@@H](CCCCNO)C(=O)[O-]
- N6-[(2Z)-unsaturated long-chain fatty acyl]-N6-hydroxy-L-lysine (MNXM1563005; metacycM:N-Acylated-N-Hydroxy-Lysine), C19H35N2O4*, charge 0, SMILES [*]CCCCCCCCCC/C=C\C(=O)N(O)CCCC[C@H]([NH3+])C(=O)[O-]
- a soluble [acyl-carrier protein] (MNXM740695; metacycM:ACP), C14H25N3O8PS*2, charge -1, SMILES [*]N[C@@H](COP(=O)([O-])OCC(C)(C)[C@@H](O)C(=O)NCCC(=O)NCCS)C([*])=O

The same reaction in each source database:
- MetaCyc RXN185E-11: a (2Z)-unsaturated long-chain fatty acyl-[acp] + N6-hydroxy-L-lysine => N6-[(2Z)-unsaturated long-chain fatty acyl]-N6-hydroxy-L-lysine + a soluble [acyl-carrier protein]
